Lrp12, Itga4, Itgb1 mouse PMID:37330909
GO-CAM causal activity model. Organism: Mus musculus.
Gene products: Itga4, Itgb1, Lrp12

Activities in causal order:
1. activity of Lrp12 [direct assay: PMID 37330909]
   is causally upstream of or within regulation of protein binding [direct assay: PMID 37330909]

2. activity of Lrp12 [mutant phenotype: PMID 37330909]
   is causally upstream of or within cell migration [mutant phenotype: PMID 37330909]

3. activity of Lrp12 [mutant phenotype: PMID 37330909]
   is causally upstream of or within cell adhesion [mutant phenotype: PMID 37330909]

4. activity of Lrp12 [mutant phenotype: PMID 37330909]
   is causally upstream of or within step 5 (lymphocyte migration into lymphoid organs) [mutant phenotype: PMID 37330909]

5. lymphocyte migration into lymphoid organs
   occurs in: T cell [PMID 37330909]

6. activity of Lrp12 [mutant phenotype: PMID 37330909]
   is causally upstream of or within integrin activation [mutant phenotype: PMID 37330909]

7. integrin binding, enabled by Lrp12 [physical interaction: PMID 37330909]

8. protein binding, enabled by Itga4 [physical interaction: PMID 37330909]

9. protein binding, enabled by Itgb1 [physical interaction: PMID 37330909]
Other statements:
- Lrp12
- integrin binding